Organism: Mycobacterium bovis (strain BCG / Tokyo 172 / ATCC 35737 / TMC 1019)

Sub-pathway: CDP-diacylglycerol from sn-glycerol 3-phosphate
Step 1 of 3: Glycerol-3-phosphate acyltransferase, gene plsB (JTY_2494), UniProt C1AEU7, EC 2.3.1.15
  sn-glycerol 3-phosphate + an acyl-CoA = a 1-acyl-sn-glycero-3-phosphate + CoA [RHEA:15325]
  Location: Cell membrane; Peripheral membrane protein; Cytoplasmic side
  Evidence for the pathway: by sequence model

Pathway: CDP-diacylglycerol biosynthesis (phospholipid metabolism) in Mycobacterium bovis (strain BCG / Tokyo 172 / ATCC 35737 / TMC 1019).
